FBXO9: innate immunity interactions
Curated in InnateDB. Organism: Homo sapiens.

- CUL1 physically associates with FBXO9 (physical association). anti tag coimmunoprecipitation, epithelial cell, embryonic kidney cell line, PMID 21145461